Dimethyl Sulfoxide
Oncorhynchus mykiss, Comparative Toxicogenomics Database, MeSH D004121

Dimethyl Sulfoxide results in increased expression of mRNA:
- ABCC2, ACSM3, ACSS1, ADAMTS3, AFDNA, AFG1LB, ANAPC7, AOX6, APEH, APOBEC2A, ARHGAP18, ARHGEF2, BACH1B, BIN3, BNIP3, CAMK1B, CD18, CDH6, CDK5RAP3, CDK8, CEBPD, CELSR1A, CENATAC, CENPH, CHAC1, CHMP3, CLIC2, CLIP2, C-MYC, COPG2, CPDP, CRFB4, CRIM1, CSN5, CSNK1G1, CSNK1G2B, CSTF2, DDX5, DGUOK, DHCR24, DHX58, DIPK2AB, DNAJC3A, DPP7, DPYSL2B, DUSP1, DUSP23B, ECE2A, EEF1E1, EHD2B, EHMT1A, EIF1B, ELAVL2, ENPP1, EPG5, ERO1A, EXOC6B, EXT1B, FBXO32, FER, FER1L4, FGFR4, FGFRL1A, GALE, GBG5, GLB1L, GLUD1, GSTZ1, H3F3D, HACD4, HAUS3, HGFB, HNRNPUL1L, HSPA8B, HUS1, IDS, IFT22, IL13RA1A, IL13RA1B, IL15, IL20RA, IRF1B, IRF3, KCTD5A, KEAP1A, KMT2E, LAMA2, LFNG, LIG3, LIPEA, LYSMD1, MAF1B, MALT3, MARVELD2L, METTL8, MFSD1, MKRN4, MMP13B, MSH6, MST1RA, MYO10L3, NAGLU, NINL, NMUR1A, NPC1, NSDHL, NUCB1, NUDT18, NUDT7, OSBPL3B, OXA1L, PACC1, PANK2, PAOX, PARP12A, PAWR, PAXX, PDE4BA, PIK3R1, PLA2G7, PLEK2, PLEKHH2, PPP1R2, PPP2R5A, PRXL2C, PSMB2, PTPN11A, PTPN22, PUM1, RAC2, RELCH, RFLNA, RORCA, RPS6KA2, RRP15, RTGDNF, SAE1, SCAMP1, SCFD1, SERINC2, SLC25A15A, SLC66A1, SLX1B, SMO, SNAI1B, SNRPB, SOAT1, SPAG1B, SREBF1, SRSF3B (PMID 39709020)
- ST14, STARD3NL, STMN1B, STT3B, SUGCT, SYNJ1, TBP, TEFM, TERA, TGFR2, TK1, TM2D3, TMEM51A, TMEM97, TMTC2B, TNK2B, TNS2A, TPCN3, TRIP12, TSHZ3B, TTC32, UBE2J1, UBE3D, UBXN8, VRK2, VRK3, XPO4, ZBTB20, ZBTB4, ZNF142, ZNF281B, ZNF536, ZNF622 (PMID 39709020)
- CYP1A1 (PMID 21689742)

Dimethyl Sulfoxide results in decreased expression of mRNA:
- ABCA1B, C7B, CALM2A, CDK6, CNPY1, EXOSC8, F5, FTR82, GNL3, IDH2, IFT140, IIP, MMP, MMP19, MYBBP1A, NAV3, NEK6, NEURL1B, PABPC1B, PCOLCE2B, PHKG2, POLR1B, POLR2A, PPAP2D, PPARG, PRUNE2, QSOX1, RABGEF1, ROCK1, RPF1, SERPINE1, SNAPC1B, SURF6, TFAP2A, TSR2 (PMID 39709020)

Dimethyl Sulfoxide results in decreased activity of protein:
- CYP1A1 (PMID 26275123)
